Pathway figure: Working model of auxin function during nitrogen and dark-mediated AR formation in Petunia hybrida cuttings
Paper: Role of auxin homeostasis and response in nitrogen limitation and dark stimulation of adventitious root formation in petunia cuttings. Huaiyu Yang, et al. Ann Bot. 2019 Nov;124(6):1053-1066. PMC6881223, F8

Caption: Working model of auxin function during nitrogen and dark-mediated AR formation in Petunia hybrida cuttings. Red arrows indicate the direction of PAT and the pathway of auxin action, while auxin-related processes and factors are indicated by red letters. White arrows indicate the transport of amino acids. Blue and black arrows, ending with arrowheads vs. crossbars indicate promotive vs. inhibitory influences of nitrogen limitation and dark incubation, respectively. Broken lines indicate hypothetical relationships based on further literature discussed in the text. AA, amino acids; Arg, arginine; Gln, glutamine; NO, nitric oxide; IAA, indole-3-acetic acid; ET, ethylene; JA, jasmonic acid; Ck, cytokinins; Sl, strigolactones; PAT, polar auxin transport; Trp, l-tryptophan; YUC, YUCCA; TOR, target of rapamycin kinase.
